Candidate Homo sapiens genes, from OCR of the figure and alias matching: COP1

Caption: Regulation of carotenoid biosynthesis and turnover by WRKY TFs.Endogenous carotenoid biosynthesis occurs in plastids and is supplied by precursors from the methylerythritol 4-phosphate (MEP) pathway, whose flux is mainly controlled by 1-deoxy-D-xylulose 5-phosphate synthase (DXS). The rate-limiting step in the carotenoid biosynthesis pathway is catalyzed by phytoene synthase (PSY). Key proteins influencing chromoplast differentiation are indicated. After several desaturation and isomerization steps, lycopene is produced and subsequently converted via cyclization into the α-carotene and β-carotene branches. A wide range of carotenoids are degraded by carotenoid cleavage dioxygenases (CCDs) or 9-cis-epoxycarotenoid dioxygenases (NCEDs) to produce apocarotenoids. Metabolites are shown in bold and colored according to their natural pigment, whereas non-pigmented intermediates are in black. Enzymes and regulators are presented in non-bold font. WRKY TFs involved in the regulation of carotenoid metabolism are highlighted in gray boxes. Red arrows represent activation; black lines ending in bars indicate repression. Abbreviations: IPP, isopentenyl diphosphate; DMAPP, dimethylallyl diphosphate; IPI, isopentenyl diphosphate isomerase; GGPP, geranylgeranyl diphosphate; GGPPS, GGPP synthase; PSY, phytoene synthase; PDS, phytoene desaturase; Z-ISO, ζ-carotene isomerase; ZDS, ζ-carotene desaturase; CRTISO, carotenoid isomerase; LCYE, lycopene ε-cyclase; LCYB, lycopene β-cyclase; CHYB, β-carotene hydroxylase; CYP97C, cytochrome P450 monooxygenase 97C; ZEP, zeaxanthin epoxidase; VDE, violaxanthin de-epoxidase; NXS, neoxanthin synthase; CCD, carotenoid cleavage dioxygenase; NCED, 9-cis-epoxycarotenoid dioxygenase
Paper: WRKYs as regulatory hubs of secondary metabolic networks: Diverse inducers and distinct responses. Yuanyuan Li, et al. Plant Commun. 2025 Sep 08;6(9). PMC12447434, F3
Pathway figure: Carotenoid biosynthesis and turnover by WRKY TFs
